# The Sea Anemone Peptide Toxin, Class 1 (BgK) Family (TC 8.B.14)

Transporter Classification Database family. Class 8: Accessory Factors Involved in Transport; subclass 8.B: Ribosomally synthesized protein/peptide toxins/agonists that target channels and carriers.

Peptide cnidarian toxin families, including peptide neurotoxins (voltage-gated Na+ and K+ channel-targeting toxins: NaTxs and KTxs, respectively, pore-forming toxins (actinoporins, aerolysin-related toxins, and jellyfish toxins), and the small cysteine-rich peptides (SCRiPs). These have been isolated from several species of sea anemones and shown to block currents through various potassium ion channels, particularly in excitable cells. The toxins can be grouped into four structural classes: type 1 with 35-37 amino acid residues and three disulphide bridges; type 2 with 58-59 residues and three disulphide bridges; type 3 with 41-42 residues and three disulphide bridges; and type 4 with 28 residues and two disulphide bridges (Castañeda & Harvey, 2009). Examples from the first class are BgK from Bunodosoma granulifera, ShK from Stichodactyla helianthus and AsKS (or kaliseptine) from Anemonia sulcata (now A. viridis). These interfere with binding of radiolabelled dendrotoxin to synaptosomal membranes and block currents through channels with various Kv1 subunits and also intermediate conductance K(Ca) channels. Toxins in the second class are homologous to Kunitz-type inhibitors of serine proteases; these toxins include kalicludines (AsKC 1-3) from A. sulcata and SHTXIII from S. haddoni; they block Kv1.2 channels. The third structural group (8.B.11) includes proteins from A. sulcata and Anthropleura elegantissima. Their pharmacological specificities differs: BDS-I and -II toxins block currents involving Kv3 subunits while APETx1 blocks ERG channels. The fourth group comprises the SHTX I and II toxins from S. haddoni. Their channel blocking specificity is not yet known, but they displace dendrotoxin binding from synaptosomal membranes (Castañeda & Harvey, 2009). This family includes metalo-endoproteases (TC#8.B.14.2).